Organism: Homo sapiens

Ligands in cell-cell communication lists:
1. (-)-alpha-Narcotine: listed by MetaLinksDB; metabolite binding; score 900
2. (±)-alpha-Narcotine: listed by MetaLinksDB; metabolite binding; score 900
3. 2-Ethylpyrazine: listed by MetaLinksDB; metabolite binding; score 900
4. Amygdalin: listed by MetaLinksDB; metabolite binding; score 911
5. Arbutin: listed by MetaLinksDB; metabolite binding; score 900
6. Coumarin: listed by MetaLinksDB; metabolite binding; score 900
7. Isohumulone A: listed by MetaLinksDB; metabolite binding; score 900
8. Quassin: listed by MetaLinksDB; metabolite binding; score 900

Receptor: TAS2R30
Protein name: Taste receptor type 2 member 30